Reaction: UDPglucuronate + DU-6859 <-> UDP + Sitafloxacin beta-D-glucuronide (SABIO-RK)
MetaNetX Reaction: MNXR130723

Homo sapiens: glucuronosyltransferase (EC 2.4.1.17).
  - UDPglucuronate + DU-6859 => UDP + Sitafloxacin beta-D-glucuronide; rate law Michaelis-Menten; pH 7.4, 37 °C; concentration(UDPglucuronate) 0.003 M, Km(DU-6859) 0.0037 ± 0.00025 M, Vmax/Km(DU-6859) 8e-07 l g^-1 s^-1, concentration(unknown compound) 0.5 mg/ml, Vmax 2.983e-09 ± 1.783e-10 mol s^-1 g^-1, concentration(DU-6859) 1e-05 to 0.0025 M
  - DU-6859 + UDPglucuronate => UDP + Sitafloxacin beta-D-glucuronide; rate law Michaelis-Menten; recombinant; pH 7.4, 37 °C; concentration(DU-6859) 1e-05 to 0.0025 M, Km(DU-6859) 0.0019 ± 0.00013 M, Vmax 1.457e-09 ± 8.533e-11 mol s^-1 g^-1, Vmax/Km(DU-6859) 7.667e-07 l g^-1 s^-1, concentration(unknown compound) 0.5 mg/ml, concentration(UDPglucuronate) 0.003 M
  - UDPglucuronate + DU-6859 => Sitafloxacin beta-D-glucuronide + UDP; rate law Michaelis-Menten; recombinant; pH 7.4, 37 °C; Km(DU-6859) 0.0063 ± 0.00094 M, concentration(UDPglucuronate) 0.003 M, concentration(DU-6859) 1e-05 to 0.0025 M, Vmax/Km(DU-6859) 5e-07 l g^-1 s^-1, Vmax 3.117e-09 ± 4.333e-10 mol s^-1 g^-1, concentration(unknown compound) 0.5 mg/ml